MNXR171317: arsenate reductase (cytochrome c)

Reaction: 2 Fe(II)-[cytochrome c] (MNXM1090057) + arsenate (MNXM1137656) = 2 Fe(III)-[cytochrome c] (MNXM1090881) + arsenite (MNXM739272) + H2O (WATER)
Not balanced or not checked.
Compounds:
- Fe(II)-[cytochrome c] (MNXM1090057; rheaG:10350)
- arsenate (MNXM1137656; chebi:48597), HAsO4, charge -2, SMILES [H]O[As](=O)([O-])[O-]
- Fe(III)-[cytochrome c] (MNXM1090881; rheaG:14399)
- arsenite (MNXM739272; chebi:29242), H2AsO3, charge -1, SMILES [H]O[As]([O-])O[H]
- H2O (WATER; mnx:WATER), H2O, charge 0, SMILES [H]O[H]
EC numbers: 1.20.2.1 (arsenate reductase (cytochrome c))

The same reaction in each source database:
- Rhea 59484: arsenite + 2 Fe(III)-[cytochrome c] + H2O = arsenate + 2 Fe(II)-[cytochrome c] + 3 H(+)
